DBIL5P2 (Homo sapiens): relations recorded in Comparative Toxicogenomics Database

DBIL5P2 is affected by bisphenol A [PMID 31715268]; perfluorohexanesulfonic acid [PMID 25812627]; perfluorononanoic acid [PMID 25812627]; perfluorooctanoic acid [PMID 25812627]; silicon dioxide [PMID 23806026]; sodium arsenite [PMID 34032870].